testosterone + reduced [NADPH--hemoprotein reductase] + O2 = 6beta,17beta-dihydroxyandrost-4-en-3-one + oxidized [NADPH--hemoprotein reductase] + H2O + H(+)
Rhea reaction RHEA:46296

Left side:
- testosterone: CHEBI:17347; formula C19H28O2, charge 0; SMILES C[C@]12CC[C@H]3[C@@H](CCC4=CC(=O)CC[C@@]43C)[C@@H]1CC[C@@H]2O
- reduced [NADPH--hemoprotein reductase]: GENERIC:11964; reactive part FMNH2 (CHEBI:57618)
- O2 [dioxygen]: CHEBI:15379; formula O2, charge 0; SMILES O=O
Right side:
- 6beta,17beta-dihydroxyandrost-4-en-3-one [6β-hydroxytestosterone]: CHEBI:34477; formula C19H28O3, charge 0; SMILES C[C@]12CC[C@H]3[C@@H](C[C@@H](O)C4=CC(=O)CC[C@@]43C)[C@@H]1CC[C@@H]2O
- oxidized [NADPH--hemoprotein reductase]: GENERIC:11965; reactive part FMN (CHEBI:58210)
- H2O [water]: CHEBI:15377; formula H2O, charge 0; SMILES O
- H(+) [hydron]: CHEBI:15378; formula H, charge 1; SMILES [H+]
Reaction SMILES (left to right): [H][C@@]12CCC3=CC(=O)CC[C@]3(C)[C@@]1([H])CC[C@]1(C)[C@@H](O)CC[C@@]21[H].CC1=C(C)C=C2C(=C1)NC1=C(NC(=O)NC1=O)N2C[C@H](O)[C@H](O)[C@H](O)COP(=O)([O-])[O-].O=O>>[H][C@@]12C[C@@H](O)C3=CC(=O)CC[C@]3(C)[C@@]1([H])CC[C@]1(C)[C@@H](O)CC[C@@]21[H].CC1=C(C)C=C2C(=C1)/N=C1/C(=O)[N-]C(=O)N=C1N2C[C@H](O)[C@H](O)[C@H](O)COP(=O)([O-])[O-].[H]O[H].[H+]
Status: approved, chemically balanced.
Gene Ontology function: GO:0050649 testosterone 6-beta-hydroxylase activity

Enzymes curated in Swiss-Prot (8 proteins, 3 organisms):
- Homo sapiens (Human): CYP3A4, Cytochrome P450 3A4 (P08684; physiological direction left-to-right; experimental; PMID:15764715, PMID:20702771, PMID:2732228); CYP3A5, Cytochrome P450 3A5 (P20815; physiological direction left-to-right; experimental; PMID:2732228); CYP3A7, Cytochrome P450 3A7 (P24462; physiological direction left-to-right; experimental; PMID:9555064); CYP1B1, Cytochrome P450 1B1 (Q16678; physiological direction left-to-right; experimental; PMID:10426814); CYP46A1, Cholesterol 24-hydroxylase (Q9Y6A2; physiological direction left-to-right; experimental; PMID:14640697)
- Mus musculus (Mouse): Cyp1b1, Cytochrome P450 1B1 (Q64429; physiological direction left-to-right; by similarity); Cyp46a1, Cholesterol 24-hydroxylase (Q9WVK8; physiological direction left-to-right; by similarity)
- Rattus norvegicus (Rat): Cyp1b1, Cytochrome P450 1B1 (Q64678; physiological direction left-to-right; by similarity)

Literature: PMID:15373842, PMID:14640697, PMID:9555064, PMID:1898086, PMID:20702771, PMID:17178770, PMID:2732228
